guanosine nucleotides degradation I

Source: MetaCyc pathway diagram

Processes:
1. H2O + GMP => guanosine + phosphate
   catalysed by: YrfG; 5'-nucleotidase (needs or is activated by Cu2+, Mg2+) (inhibited by cyclic-AMP, cyclic-GMP, Pb2+, adenosine, phosphate, Cd2+); cN-II
2. H+ + H2O + guanosine => xanthosine + ammonium
   catalysed by: guanosine deaminase (inhibited by p-chloromercuribenzoate, Cu2+, Cd2+, Zn2+, Pb2+)
3. H2O + xanthosine => xanthine + D-ribofuranose
   catalysed by: ribonucleoside hydrolase; RihC; purine nucleosidase
4. NAD+ + xanthine + H2O <=> urate + H+ + NADH
   catalysed by: xanthine oxidase; putative xanthine dehydrogenase (XdhC, XdhB, XdhA); xanthine dehydrogenase (xanthine dehydrogenase γ subunit, xanthine dehydrogenase α subunit, xanthine dehydrogenase β subunit) (needs or is activated by an iron-sulfur cluster, MoO2-molybdopterin cofactor, FAD, Se0) (inhibited by hydrogen cyanide); xanthine dehydrogenase; At4G34890 (inhibited by allopurinol, potassium cyanide, p-hydroxymercuribenzoate); XD; xanthine oxidoreductase; XDH

Identifier: PWY-6607
